PSE1 (SGD:S000004925)
GO-CAM causal activity model. Organism: Saccharomyces cerevisiae S288C.

Annotated activities:
- PSE1 acts in regulation of mitotic nuclear division [mutant phenotype: PMID 14697200]
- PSE1 acts in mRNA export from nucleus [genetic interaction: PMID 9238021]
- PSE1 acts in protein import into nucleus [mutant phenotype: PMID 16651379]
- PSE1 acts in regulation of protein desumoylation [mutant phenotype: PMID 17403926]
- PSE1 has nuclear import signal receptor activity [mutant phenotype: PMID 11274141]
- PSE1 has nuclear import signal receptor activity; input YAP1 [physical interaction: PMID 11274141]
- PSE1 has nucleocytoplasmic carrier activity [direct assay: PMID 11694505]
Other statements:
- PSE1 (located in cytoplasm) [direct assay: PMID 9238021]
- PSE1 (located in nucleus) [direct assay: PMID 9238021]